MTRNR2L9 (Homo sapiens): relations recorded in Comparative Toxicogenomics Database

MTRNR2L9 is affected by DDT [PMID 25014179].